Organism: Staphylococcus aureus (strain MRSA252)

Member: Phosphatidylglycerol--prolipoprotein diacylglyceryl transferase, gene lgt (SAR0815), UniProt Q6GIN0, EC 2.5.1.145
  L-cysteinyl-[prolipoprotein] + a 1,2-diacyl-sn-glycero-3-phospho-(1'-sn-glycerol) = an S-1,2-diacyl-sn-glyceryl-L-cysteinyl-[prolipoprotein] + sn-glycerol 1-phosphate + H(+) [RHEA:56712]
  Location: Cell membrane; Multi-pass membrane protein
  Function: Catalyzes the transfer of the diacylglyceryl group from phosphatidylglycerol to the sulfhydryl group of the N-terminal cysteine of a prolipoprotein, the first step in the formation of mature lipoproteins.
  Evidence for the pathway: by sequence model

Pathway: lipoprotein biosynthesis (diacylglyceryl transfer) (protein modification) in Staphylococcus aureus (strain MRSA252).
